MNXR179101: tRNA (cytosine-5-)-methyltransferase

Reaction: S-adenosyl-L-homocysteine + tRNA containing 5-methylcytosine = S-adenosyl-L-methionine + tRNA-Holder
Not balanced or not checked.
EC numbers: 2.1.1.29 (Transferred entry: 2.1.1.202, 2.1.1.203 and 2.1.1.204)

The same reaction in each source database:
- ModelSEED rxn29930 (tRNA (cytosine-5-)-methyltransferase; S-adenosyl-L-methionine:tRNA (cytosine-5-)-methyltransferase; TRNA-CYTOSINE-5--METHYLTRANSFERASE-RXN.c; transfer RNA cytosine 5-methyltransferase; transfer ribonucleate cytosine 5-methyltransferase): S-Adenosyl-L-methionine + tRNA-Holder = S-Adenosyl-homocysteine + tRNA containing 5-methylcytosine
